Pathway figure: Synthesis, Antimycobacterial Activity, and Computational Insight of Novel 1,4‐Benzoxazin‐2‐one Derivatives as Promising Candidates against Multidrug‐Resistant Mycobacterium Tuberculosis
Paper: Synthesis, Antimycobacterial Activity, and Computational Insight of Novel 1,4‐Benzoxazin‐2‐one Derivatives as Promising Candidates against Multidrug‐Resistant Mycobacterium Tuberculosis
. Maria Grazia Mamolo, et al. ChemMedChem. 2025 Jun 10;20(14). PMC12276033, F1

Caption: Manaquinone biosynthetic pathway
